Type: synthetic organic

Targets:
1. Plasmodium falciparum dihydroorotate dehydrogenase (inhibitor, inhibition; pIC50 7.5; plasmodium falciparum; PMID 32248693)
2. Plasmodium falciparum dihydroorotate dehydrogenase (inhibitor, inhibition; pIC50 7.1; plasmodium vivax; PMID 32248693)
3. Plasmodium falciparum dihydroorotate dehydrogenase (pIC50 7.5; plasmodium falciparum nf54; [3H]-hypoxanthine incorporation; PMID 26180101)

Ligand: DSM265